Organism: Nostoc punctiforme (strain ATCC 29133 / PCC 73102)

Member: Lipoprotein signal peptidase, gene lspA (Npun_R0889), UniProt B2IU55, EC 3.4.23.36
  Release of signal peptides from bacterial membrane prolipoproteins. Hydrolyzes -Xaa-Yaa-Zaa-|-(S,diacylglyceryl)Cys-, in which Xaa is hydrophobic (preferably Leu), and Yaa (Ala or Ser) and Zaa (Gly or Ala) have small, neutral side chains.
  Location: Cell inner membrane; Multi-pass membrane protein
  Function: This protein specifically catalyzes the removal of signal peptides from prolipoproteins.
  Evidence for the pathway: by sequence model

Pathway: lipoprotein biosynthesis (signal peptide cleavage) (protein modification) in Nostoc punctiforme (strain ATCC 29133 / PCC 73102).
